Organism: Desulfovibrio magneticus RS-1
Source: RegPrecise 3
Regulator type: Transcription factor
Regulation mode: activator
Size: 7 genes in 1 operons
Method: comparative genomics reconstruction; positions are relative to the first gene's start codon

Regulated operons:
Operon DMR_11290-mrp-DMR_11270-DMR_11260-DMR_11250-DMR_11240-DMR_11230
  Site: GGGCTAATTATTCGCCC at -130 (score 5.6)
  DMR_11290: hypothetical protein
  mrp (DMR_11280): Mrp protein (mrp)
  DMR_11270: nitrogen-fixing NifU domain protein
  DMR_11260: Dinitrogenase iron-molybdenum cofactor biosynthesis protein
  DMR_11250: MinD superfamily P-loop ATPase containing an inserted ferredoxin domain
  DMR_11240: MinD superfamily P-loop ATPase containing an inserted ferredoxin domain
  DMR_11230: dinitrogenase iron-molybdenum cofactor biosynthesis domain protein

Regulon: DVU2106 regulon
Biological process: Nitrogen fixation
Regulator family: Fis
Regulator locus tag: DMR_41220, DMR_38610
Regulog: DVU2106 - Desulfovibrionales
